RHEA:23832: N-acylmannosamine kinase

Enzyme classification: EC 2.7.1.60, N-acylmannosamine kinase
Equation: an N-acyl-D-mannosamine + ATP = an N-acyl-D-mannosamine 6-phosphate + ADP + H(+)
Left side:
- an N-acyl-D-mannosamine [N-acyl-D-mannosamine]: CHEBI:16062; formula C7H12NO6R, charge 0; SMILES *C(=O)N[C@@H](C=O)[C@H](O)[C@@H](O)[C@@H](O)CO
- ATP [ATP(4−)]: CHEBI:30616; formula C10H12N5O13P3, charge -4; SMILES Nc1ncnc2c1ncn2[C@@H]1O[C@H](COP(=O)([O-])OP(=O)([O-])OP(=O)([O-])[O-])[C@@H](O)[C@H]1O
Right side:
- an N-acyl-D-mannosamine 6-phosphate [N-acyl-D-mannosamine 6-phosphate(2−)]: CHEBI:57666; formula C7H11NO9PR, charge -2; SMILES *C(=O)N[C@H](C=O)[C@@H](O)[C@H](O)[C@H](O)COP(=O)([O-])[O-]
- ADP [ADP(3−)]: CHEBI:456216; formula C10H12N5O10P2, charge -3; SMILES Nc1ncnc2c1ncn2[C@@H]1O[C@H](COP(=O)([O-])OP(=O)([O-])[O-])[C@@H](O)[C@H]1O
- H(+) [hydron]: CHEBI:15378; formula H, charge 1; SMILES [H+]
Reaction SMILES (left to right): *C(=O)N[C@@H](C=O)[C@H](O)[C@@H](O)[C@@H](O)CO.NC1=NC=NC2=C1N=CN2[C@@H]1O[C@H](COP(=O)([O-])OP(=O)([O-])OP(=O)([O-])[O-])[C@@H](O)[C@H]1O>>*C(=O)N[C@H](C=O)[C@@H](O)[C@H](O)[C@H](O)COP(=O)([O-])[O-].NC1=NC=NC2=C1N=CN2[C@@H]1O[C@H](COP(=O)([O-])OP(=O)([O-])[O-])[C@@H](O)[C@H]1O.[H+]
Status: approved, chemically balanced.
Gene Ontology function: GO:0009384 N-acylmannosamine kinase activity
Cross-references: MetaCyc N-ACYLMANNOSAMINE-KINASE-RXN; KEGG R02650
General form of 1 reaction(s):
- aldehydo-N-acetyl-D-mannosamine + ATP = aldehydo-N-acetyl-D-mannosamine 6-phosphate + ADP + H(+) (RHEA:25253)

Enzymes curated in Swiss-Prot (60 proteins, 59 organisms):
- Homo sapiens (Human): GNE, Bifunctional UDP-N-acetylglucosamine 2-epimerase/N-acetylmannosamine kinase (Q9Y223; physiological direction left-to-right; experimental; PMID:14707127, PMID:16503651)
- Rattus norvegicus (Rat): Gne, Bifunctional UDP-N-acetylglucosamine 2-epimerase/N-acetylmannosamine kinase (O35826; physiological direction left-to-right; experimental; PMID:10497249, PMID:9305887, PMID:9305888)
- Brucella melitensis biotype 1 (strain ATCC 23456 / CCUG 17765 / NCTC 10094 / 16M): nanEK, Bifunctional enzyme NanE/NanK (Q8YBP2)
- Brucella suis biovar 1 (strain 1330): nanEK, Bifunctional enzyme NanE/NanK (Q8FWN5)
- Citrobacter koseri (strain ATCC BAA-895 / CDC 4225-83 / SGSC4696): nanK, N-acetylmannosamine kinase (A8AQB2; by sequence model)
- Cricetulus griseus (Chinese hamster) (Cricetulus barabensis griseus): GNE, Bifunctional UDP-N-acetylglucosamine 2-epimerase/N-acetylmannosamine kinase (Q7TQ49; physiological direction left-to-right; by similarity)
- Escherichia coli (strain 55989 / EAEC): nanK, N-acetylmannosamine kinase (B7LHT0; by sequence model)
- Escherichia coli (strain ATCC 8739 / DSM 1576 / NBRC 3972 / NCIMB 8545 / WDCM 00012 / Crooks): nanK, N-acetylmannosamine kinase (B1IQQ7; by sequence model)
- Escherichia coli (strain K12 / DH10B): nanK, N-acetylmannosamine kinase (B1XHJ5; by sequence model)
- Escherichia coli (strain K12 / MC4100 / BW2952): nanK, N-acetylmannosamine kinase (C4ZSW0; by sequence model)
- Escherichia coli (strain SE11): nanK, N-acetylmannosamine kinase (B6I1U0; by sequence model)
- Escherichia coli (strain SMS-3-5 / SECEC): nanK, N-acetylmannosamine kinase (B1LGI7; by sequence model)
- Escherichia coli O127:H6 (strain E2348/69 / EPEC): nanK, N-acetylmannosamine kinase (B7UJV5; by sequence model)
- Escherichia coli O139:H28 (strain E24377A / ETEC): nanK, N-acetylmannosamine kinase (A7ZSB5; by sequence model)
- Escherichia coli O157:H7: nanK, N-acetylmannosamine kinase (Q8X9H0; by sequence model)
- Escherichia coli O157:H7 (strain EC4115 / EHEC): nanK, N-acetylmannosamine kinase (B5YSU9; by sequence model)
- Escherichia coli O1:K1 / APEC: nanK, N-acetylmannosamine kinase (A1AGB6; by sequence model)
- Escherichia coli O45:K1 (strain S88 / ExPEC): nanK, N-acetylmannosamine kinase (B7MBY4; by sequence model)
- Escherichia coli O6:H1 (strain CFT073 / ATCC 700928 / UPEC): nanK1, N-acetylmannosamine kinase (Q8FD60); nanK2, N-acetylmannosamine kinase (Q8FDU8)
- Escherichia coli O6:K15:H31 (strain 536 / UPEC): nanK, N-acetylmannosamine kinase (Q0TCP4; by sequence model)
- Escherichia coli O7:K1 (strain IAI39 / ExPEC): nanK, N-acetylmannosamine kinase (B7NKT3; by sequence model)
- Escherichia coli O9:H4 (strain HS): nanK, N-acetylmannosamine kinase (A8A532; by sequence model)
- Escherichia fergusonii (strain ATCC 35469 / DSM 13698 / CCUG 18766 / IAM 14443 / JCM 21226 / LMG 7866 / NBRC 102419 / NCTC 12128 / CDC 0568-73): nanK, N-acetylmannosamine kinase (B7LRJ0; by sequence model)
- Haemophilus influenzae (strain 86-028NP): nanK, N-acetylmannosamine kinase (Q4QP43; by sequence model)
- Haemophilus influenzae (strain ATCC 51907 / DSM 11121 / KW20 / Rd): nanK, N-acetylmannosamine kinase (P44541)
- Haemophilus influenzae (strain PittEE): nanK, N-acetylmannosamine kinase (A5UB07; by sequence model)
- Haemophilus influenzae (strain PittGG): nanK, N-acetylmannosamine kinase (A5UFU9; by sequence model)
- Mus musculus (Mouse): Gne, Bifunctional UDP-N-acetylglucosamine 2-epimerase/N-acetylmannosamine kinase (Q91WG8; physiological direction left-to-right; by similarity)
- Pasteurella multocida (strain Pm70): nanK, N-acetylmannosamine kinase (Q9CKB3; by sequence model)
- Salmonella agona (strain SL483): nanK, N-acetylmannosamine kinase (B5F7J6; by sequence model)
- Salmonella arizonae (strain ATCC BAA-731 / CDC346-86 / RSK2980): nanK, N-acetylmannosamine kinase (A9MNY9; by sequence model)
- Salmonella dublin (strain CT_02021853): nanK, N-acetylmannosamine kinase (B5FIR5; by sequence model)
- Salmonella enteritidis PT4 (strain P125109): nanK, N-acetylmannosamine kinase (B5R0K9; by sequence model)
- Salmonella gallinarum (strain 287/91 / NCTC 13346): nanK, N-acetylmannosamine kinase (B5RET4; by sequence model)
- Salmonella heidelberg (strain SL476): nanK, N-acetylmannosamine kinase (B4TJR0; by sequence model)
- Salmonella newport (strain SL254): nanK, N-acetylmannosamine kinase (B4T747; by sequence model)
- Salmonella paratyphi A (strain AKU_12601): nanK, N-acetylmannosamine kinase (B5BGP2; by sequence model)
- Salmonella paratyphi A (strain ATCC 9150 / SARB42): nanK, N-acetylmannosamine kinase (Q5PLF2; by sequence model)
- Salmonella paratyphi B (strain ATCC BAA-1250 / SPB7): nanK, N-acetylmannosamine kinase (A9N830; by sequence model)
- Salmonella schwarzengrund (strain CVM19633): nanK, N-acetylmannosamine kinase (B4TWI7; by sequence model)
- Salmonella typhi: nanK, N-acetylmannosamine kinase (Q8Z3F1; by sequence model)
- Salmonella typhimurium (strain LT2 / SGSC1412 / ATCC 700720): nanK, N-acetylmannosamine kinase (Q8ZLQ8; by sequence model)
- Shigella boydii serotype 18 (strain CDC 3083-94 / BS512): nanK, N-acetylmannosamine kinase (B2U1W2; by sequence model)
- Shigella flexneri: nanK, N-acetylmannosamine kinase (P59437; by sequence model)
- Shigella flexneri serotype 5b (strain 8401): nanK, N-acetylmannosamine kinase (Q0T068; by sequence model)
- Vibrio cholerae serotype O1 (strain ATCC 39315 / El Tor Inaba N16961): nanK, N-acetylmannosamine kinase (Q9KR61; by sequence model)
- Vibrio cholerae serotype O1 (strain ATCC 39541 / Classical Ogawa 395 / O395): nanK, N-acetylmannosamine kinase (A5F7C0; by sequence model)
- Vibrio cholerae serotype O1 (strain M66-2): nanK, N-acetylmannosamine kinase (C3LNA1; by sequence model)
- Vibrio vulnificus (strain CMCP6): nanK, N-acetylmannosamine kinase (Q8D612; by sequence model)
- Vibrio vulnificus (strain YJ016): nanK, N-acetylmannosamine kinase (Q7MD31; by sequence model)
- Yersinia pestis: nanK, N-acetylmannosamine kinase (Q8ZCG9; by sequence model)
- Yersinia pestis (strain Pestoides F): nanK, N-acetylmannosamine kinase (A4TMJ3; by sequence model)
- Yersinia pestis bv. Antiqua (strain Angola): nanK, N-acetylmannosamine kinase (A9QZJ5; by sequence model)
- Yersinia pestis bv. Antiqua (strain Antiqua): nanK, N-acetylmannosamine kinase (Q1C5U9; by sequence model)
- Yersinia pestis bv. Antiqua (strain Nepal516): nanK, N-acetylmannosamine kinase (Q1CJY6; by sequence model)
- Yersinia pseudotuberculosis serotype I (strain IP32953): nanK, N-acetylmannosamine kinase (Q668J9; by sequence model)
- Yersinia pseudotuberculosis serotype IB (strain PB1/+): nanK, N-acetylmannosamine kinase (B2K945; by sequence model)
- Yersinia pseudotuberculosis serotype O:1b (strain IP 31758): nanK, N-acetylmannosamine kinase (A7FG96; by sequence model)
- Yersinia pseudotuberculosis serotype O:3 (strain YPIII): nanK, N-acetylmannosamine kinase (B1JFW2; by sequence model)

Literature: PMID:15157072, PMID:17979299, PMID:9305887
